A compound

Properties:
  Formula: C4H8O2S2
  Exact mass: 151.9966
  Mol weight: 152.24

Reactions:
  Thiosulfate + Dithioerythritol + H+ <=> Sulfite + Hydrogen sulfide + this compound (R05072, EC 2.8.1.5)

This compound is 4,5-cis-Dihydroxy-1,2-dithiacyclohexane.
KEGG compound C06484
Also called: Oxidized dithioerythritol

Cross-references:
  PubChem: 8715
  ChEBI: 28059
  NIKKAJI: J89.346C
